Curated chemical-gene interactions, Comparative Toxicogenomics Database
Organism: Mus musculus

The compound results in increased expression of protein:
- Aldh1a1, Cd80, Cyp1a1, Ido1, Ido2, Tgfb2, Tgfb3 (PMID 21948866)

The compound results in decreased expression of protein:
- Aldh1a2, Cd40, Cd86, Icam1, Il27, Itgax (PMID 21948866)

The compound results in decreased secretion of protein:
- Ifng, Il10 (PMID 21948866)

The compound binds to protein:
- Ahr (PMID 15001395)

The compound results in increased secretion of protein:
- Il2 (PMID 21948866)

The compound results in decreased activity of protein:
- Rela (PMID 21948866)

Interactions in context:
- AHR protein affects the susceptibility to [the compound results in decreased expression of CD86 protein] (PMID 21948866)
- AHR protein affects the susceptibility to [the compound results in decreased expression of ITGAX protein] (PMID 21948866)
- Lipopolysaccharides affects the susceptibility to [the compound results in increased expression of ALDH1A1 protein] (PMID 21948866)
- the compound promotes the reaction [tetraarsenic tetrasulfide results in increased expression of AQP9 mRNA] (PMID 18344322)
- the compound promotes the reaction [tetraarsenic tetrasulfide results in increased expression of AQP9 protein] (PMID 18344322)
- the compound inhibits the reaction [Lipopolysaccharides results in increased expression of CD40 protein] (PMID 21948866)
- [Lipopolysaccharides co-treated with the compound] results in decreased expression of CD40 protein (PMID 21948866)
- the compound promotes the reaction [Lipopolysaccharides results in increased expression of CD80 protein] (PMID 21948866)
- [Lipopolysaccharides co-treated with the compound] results in increased expression of CD80 protein (PMID 21948866)
- the compound inhibits the reaction [Lipopolysaccharides results in increased expression of CD86 protein] (PMID 21948866)
- [Lipopolysaccharides co-treated with the compound] results in decreased expression of CD86 protein (PMID 21948866)
- the compound inhibits the reaction [Lipopolysaccharides results in increased expression of ICAM1 protein] (PMID 21948866)
- [Lipopolysaccharides co-treated with the compound] results in decreased expression of ICAM1 protein (PMID 21948866)
- Lipopolysaccharides affects the susceptibility to [the compound results in increased expression of IDO1 protein] (PMID 21948866)
- Lipopolysaccharides affects the susceptibility to [the compound results in increased expression of IDO2 protein] (PMID 21948866)
- the compound promotes the reaction [Lipopolysaccharides results in increased secretion of IL10 protein] (PMID 21948866)
- [Lipopolysaccharides co-treated with the compound] results in increased secretion of IL10 protein (PMID 21948866)
- the compound inhibits the reaction [Lipopolysaccharides results in increased secretion of IL1B protein] (PMID 21948866)
- [Lipopolysaccharides co-treated with the compound] results in decreased secretion of IL1B protein (PMID 21948866)
- Lipopolysaccharides affects the susceptibility to [the compound results in decreased expression of IL27 protein] (PMID 21948866)
- the compound inhibits the reaction [Lipopolysaccharides results in increased secretion of IL6 protein] (PMID 21948866)
- [Lipopolysaccharides co-treated with the compound] results in decreased expression of IL6 protein (PMID 21948866)
- [Lipopolysaccharides co-treated with the compound] results in decreased secretion of IL6 protein (PMID 21948866)
- the compound inhibits the reaction [Lipopolysaccharides results in increased expression of ITGAX protein] (PMID 21948866)
- [Lipopolysaccharides co-treated with the compound] results in increased activity of RELA protein (PMID 21948866)
- Lipopolysaccharides affects the susceptibility to [the compound results in increased expression of TGFB2 protein] (PMID 21948866)
- Lipopolysaccharides affects the susceptibility to [the compound results in increased expression of TGFB3 protein] (PMID 21948866)
- the compound inhibits the reaction [Lipopolysaccharides results in increased secretion of TNF protein] (PMID 21948866)
- [Lipopolysaccharides co-treated with the compound] results in decreased secretion of TNF protein (PMID 21948866)

Compound: indirubin-3'-monoxime (MeSH C474021)
